Mechanism map depicting the molecular mechanism of BMP2 in HCC
BMP2 secretion from hepatocellular carcinoma cell HepG2 enhances angiogenesis and tumor growth in endothelial cells via activation of the MAPK/p38 signaling pathway. Peng-Cheng Feng, et al. Stem Cell Res Ther. 2019;10:237. PMC6683571, F8

A mechanism map depicting the molecular mechanism of BMP2 in HCC. BMP2 expresses highly in HCC, and the BMP2 secretion from HepG2 into ECV304 cells, then activates the MAPK/p38 signaling pathway, which acts to increase VEGF expression, consequently promoting angiogenesis and tumor growth in HCC

Text mining of the figure suggests these Homo sapiens genes: MAPK1, MAPK3, MAPK11, MAPK12, MAPK13, MAPK14, MAPK8, MAPK9, MAPK10, CRK, AIMP2, GRAP2, AHSA1, POLDIP2, BMP2
